chloroethene + AH2 = ethene + chloride + A + H(+)
Rhea reaction RHEA:68004

Left side:
- chloroethene: CHEBI:28509; formula C2H3Cl, charge 0; SMILES C=CCl
- AH2 [hydrogen donor]: CHEBI:17499; formula H2R, charge 0; SMILES [H]*[H]
Right side:
- ethene: CHEBI:18153; formula C2H4, charge 0; SMILES C=C
- chloride: CHEBI:17996; formula Cl, charge -1; SMILES [Cl-]
- A [hydrogen acceptor]: CHEBI:13193; formula R, charge 0; SMILES *
- H(+) [hydron]: CHEBI:15378; formula H, charge 1; SMILES [H+]
Reaction SMILES (left to right): C=CCl.[H]*[H]>>C=C.[Cl-].*.[H+]
Status: approved, chemically balanced.
Gene Ontology function: GO:0018698 chloroethene reductive dehalogenase activity
Cross-references: MetaCyc VCREDCHLOR-RXN; KEGG R05498

Enzymes curated in Swiss-Prot (1 proteins, 1 organisms):
- Dehalococcoides mccartyi (strain VS): vcrA, Chloroethene reductive dehalogenase (Q69GM4; physiological direction left-to-right; experimental; PMID:15294827)

Literature: PMID:15294827
